A KEGG ortholog group

## Pathways
MAPK signaling pathway (map04010)
Calcium signaling pathway (map04020)
cGMP-PKG signaling pathway (map04022)
cAMP signaling pathway (map04024)
Cardiac muscle contraction (map04260)
Adrenergic signaling in cardiomyocytes (map04261)
Vascular smooth muscle contraction (map04270)
Retrograde endocannabinoid signaling (map04723)
Cholinergic synapse (map04725)
Serotonergic synapse (map04726)
GABAergic synapse (map04727)
Insulin secretion (map04911)
GnRH signaling pathway (map04912)
Oxytocin signaling pathway (map04921)
Renin secretion (map04924)
Aldosterone synthesis and secretion (map04925)
Cortisol synthesis and secretion (map04927)
GnRH secretion (map04929)
Cushing syndrome (map04934)
Growth hormone synthesis, secretion and action (map04935)
Alzheimer disease (map05010)
Prion disease (map05020)
Pathways of neurodegeneration - multiple diseases (map05022)
Chemical carcinogenesis - receptor activation (map05207)
Hypertrophic cardiomyopathy (map05410)
Arrhythmogenic right ventricular cardiomyopathy (map05412)
Dilated cardiomyopathy (map05414)

## Diseases
Cone-rod dystrophy and cone dystrophy (H00481)
Aland Island eye disease (H00690)
Congenital stationary night blindness (H00787)

## Functional classification
KEGG Orthology (KO) > Brite Hierarchies > Protein families: signaling and cellular processes > Ion channels
Ion channels > Voltage-gated cation channels > Calcium channel, voltage-gated (Cav)

The ortholog described above: voltage-dependent calcium channel L type alpha-1F
KEGG ortholog K04853
Symbol: CACNA1F, CAV1.4

## Genes in model organisms
Homo sapiens (human): CACNA1F
Mus musculus (house mouse): Cacna1f
Rattus norvegicus (rat): Cacna1f
Danio rerio (zebrafish): cacna1fb, cacna1fa

## Cross-references
GO: 0005245
TC: 1.A.1.11.11

## References
Lee A et al. Characterization of Cav1.4 complexes (alpha11.4, beta2, and alpha2delta4) in HEK293T cells and in the retina. J Biol Chem 290:1505-21 (2015) doi:10.1074/jbc.M114.607465
Strom TM et al. An L-type calcium-channel gene mutated in incomplete X-linked congenital stationary night blindness. Nat Genet 19:260-3 (1998) PMID:9662399
